Relations of Homo sapiens LHB in Comparative Toxicogenomics Database, through Pathway Commons (part 2 of 2)
This database curates links between chemicals and genes. Its gene-to-gene pairs are inferred by rule, often only because both genes are linked to the same chemical, so the cited papers may not show a direct effect.

LHB changes the state of LCOR [PMID 8263139, 19394185, 23433069, 23665804, 29389661, 32088792]; LEP [PMID 16048798, 16740971, 17154301, 19617652, 19926922, 21220312 and 7 more]; LHX4 [PMID 8263139, 19394185, 23433069, 31614463]; LLGL2 [PMID 8263139, 17962382, 19394185, 23433069]; LMNB2 [PMID 8263139, 19394185, 23433069, 27156127]; LRRFIP1 [PMID 8263139, 19394185, 23433069, 27156127]; MAGOH [PMID 8263139, 19394185, 23433069, 27156127]; MAK [PMID 8263139, 16951154]; MAP4K3 [PMID 8263139, 19394185, 23019147, 23433069]; MBD2 [PMID 8263139, 19394185, 20631324, 23433069, 30684530]; MED1 [PMID 8263139, 15650019, 19394185, 23433069, 29389661, 32088792]; MED25 [PMID 8263139, 19394185, 23433069, 27273787]; MEN1 [PMID 8263139, 19394185, 23433069, 29389661]; MGMT [PMID 8263139, 19394185, 23433069, 29389661]; MIR34B [PMID 8263139, 19394185, 22113133, 23433069]; MMP1 [PMID 8263139, 17157789, 19394185, 23433069]; MMP2 [PMID 8263139, 19394185, 23433069, 36142876]; MMP3 [PMID 8263139, 16009159, 16740971, 17154301, 19394185, 19617652 and 9 more]; MMP7 [PMID 8263139, 16009159, 16740971, 17154301, 19394185, 19617652 and 9 more]; MMP9 [PMID 8263139, 19394185, 20951759, 23433069]; MT-ATP6 [PMID 8263139, 19394185, 21034808, 23433069]; MTA1 [PMID 8263139, 19394185, 23433069, 29389661]; MYC [PMID 8263139, 17157789, 19394185, 19698761, 23071688, 23433069 and 1 more]; MYH10 [PMID 8263139, 16901965, 19394185, 23433069]; N4BP3 [PMID 8263139, 19394185, 23433069, 27156127].
LHB changes the state of NCOA1 [PMID 8263139, 10964929, 15236964, 15650019, 16489025, 16648561 and 26 more]; NCOA2 [PMID 8263139, 10964929, 15084758, 16648561, 17395694, 17872375 and 10 more]; NCOA3 [PMID 8263139, 17157789, 17395694, 17872375, 17910454, 18997820 and 12 more]; NCOA6 [PMID 8263139, 19394185, 23433069, 23665804, 29389661, 32088792]; NCOR1 [PMID 8263139, 16648561, 17157789, 17872375, 19394185, 19698761 and 6 more]; NCOR2 [PMID 8263139, 16648561, 19394185, 19698761, 23433069]; NDUFS3 [PMID 8263139, 19394185, 23433069, 27156127]; NELFB [PMID 8263139, 19394185, 23433069, 23665804, 29389661, 32088792]; NEMF [PMID 8263139, 19394185, 23433069, 27156127]; NFKB1 [PMID 8263139, 10614622, 19394185, 23433069]; NFKBIB [PMID 8263139, 19394185, 23433069, 29389661, 32088792]; NKD1 [PMID 8263139, 17962382, 19394185, 23433069]; NMNAT1 [PMID 8263139, 19394185, 23433069, 24771768]; NOTCH1 [PMID 8263139, 19394185, 19838210, 23433069]; NR0B1 [PMID 8263139, 19394185, 23433069, 29389661, 32088792]; NR0B2 [PMID 8263139, 19394185, 23433069, 29389661, 32088792]; NR1I2 [PMID 8263139, 14613717, 15650019, 16054614, 16740971, 17154301 and 15 more]; NR1I3 [PMID 8263139, 16740971, 17154301, 19394185, 19617652, 19926922 and 9 more]; NR3C1 [PMID 8263139, 16507850, 16740971, 17154301, 17509631, 18060946 and 12 more]; NR3C2 [PMID 2667955, 6430271, 7589908, 8263139, 11466222, 17105867 and 3 more]; NRBF2 [PMID 8263139, 19394185, 23433069, 29389661]; NRIP1 [PMID 8263139, 19394185, 22071320, 23383871, 23433069, 23665804 and 2 more]; NSD1 [PMID 8263139, 19394185, 23433069, 29389661, 32088792]; NTPCR [PMID 8263139, 19394185, 23433069, 27156127]; ORM1 [PMID 8946472, 16740971, 16901474, 17154301, 19617652, 19926922 and 8 more].
LHB changes the state of ORM2 [PMID 8946472, 16740971, 17154301, 19617652, 19926922, 21220312 and 7 more]; P2RX4 [PMID 8263139, 19394185, 23433069, 27156127]; PABPN1 [PMID 8263139, 19394185, 23433069, 27156127]; PAK6 [PMID 8263139, 19394185, 23433069, 29389661, 32088792]; PAPSS1 [PMID 8263139, 19394185, 23433069, 27156127]; PARP1 [PMID 8263139, 19394185, 21732360, 21990073, 23433069]; PCK1 [PMID 8263139, 16740971, 17154301, 19394185, 19617652, 19926922 and 9 more]; PDE4B [PMID 6430271, 16293762, 23071612, 33638691]; PDGFA [PMID 8263139, 15866426, 19394185, 23433069]; PDGFB [PMID 8263139, 15866426, 19394185, 23433069]; PDK3 [PMID 8263139, 19394185, 23433069, 27156127]; PELP1 [PMID 8263139, 15466214, 19394185, 23433069, 23665804, 29389661 and 1 more]; PGAM4 [PMID 8263139, 19394185, 23433069, 27156127]; PGR [PMID 1544902, 1944309, 2243100, 2667955, 2770297, 4375319 and 53 more]; PHB1 [PMID 8263139, 18487222]; PHB2 [PMID 8263139, 18997820, 19394185, 23433069]; PIAS1 [PMID 8263139, 15666801, 19394185, 23433069]; PLAT [PMID 3119194, 8263139, 19394185, 23433069]; PLEKHG3 [PMID 8263139, 19394185, 23433069, 27156127]; PNRC1 [PMID 8263139, 19394185, 23433069, 29389661, 32088792]; PNRC2 [PMID 8263139, 19394185, 23433069, 23665804]; POLR2A [PMID 8263139, 19394185, 23433069, 25725483, 27182052]; POU5F1 [PMID 8263139, 19394185, 22132214, 23433069, 27551335]; PPARA [PMID 8263139, 19394185, 23433069, 29134746]; PPARG [PMID 19439726, 22155568, 22872763, 23152920, 23433069, 33049310].
LHB changes the state of PPARGC1A [PMID 8263139, 19394185, 23433069, 29389661, 32088792]; PPARGC1B [PMID 8263139, 19394185, 23433069, 29389661]; PPRC1 [PMID 8263139, 19394185, 23433069, 23665804, 29389661, 32088792]; PRAME [PMID 8263139, 19394185, 23433069, 23665804, 29389661, 32088792]; PRKCE [PMID 8263139, 19394185, 23433069, 31614463]; PRL [PMID 3141044, 6430271, 8263139, 9112368, 10652244, 12030773 and 30 more]; PROX1 [PMID 8263139, 19394185, 23433069, 29389661, 32088792]; PSME3 [PMID 8263139, 19394185, 23433069, 27156127]; PTGS2 [PMID 8263139, 17872375, 19394185, 23433069]; PTHLH [PMID 8263139, 9790998, 19394185, 23433069]; PTK2 [PMID 6430271, 8263139, 9860891, 11335189, 11583108, 11875334 and 70 more]; PUF60 [PMID 8263139, 19394185, 23433069, 27156127]; RABEP1 [PMID 8263139, 19394185, 23433069, 27156127]; RAP1B [PMID 6430271, 21693435, 23071612, 33638691]; RB1 [PMID 8263139, 19394185, 23433069, 28880708]; RBBP7 [PMID 8263139, 19394185, 23433069, 27156127]; RBL2 [PMID 8263139, 19394185, 23433069, 29389661]; RCOR1 [PMID 8263139, 19394185, 23433069, 24771768]; RELA [PMID 8263139, 10614622, 19394185, 23433069, 24771768]; RFFL [PMID 8263139, 19394185, 23433069, 27156127]; RORA [PMID 8263139, 19394185, 21359227, 23433069]; SCAND1 [PMID 8263139, 19394185, 23433069, 32088792]; SCGB2A1 [PMID 8263139, 16020486]; SEMG1 [PMID 8263139, 19394185, 23433069, 27156127]; SERPINB9 [PMID 8263139, 14617632, 19394185, 23433069].
LHB changes the state of SF1 [PMID 8263139, 19394185, 23433069, 27156127]; SHBG [PMID 2667955, 6430271, 7589908, 8263139, 11466222, 15081833 and 18 more]; SHC1 [PMID 8263139, 16024245, 19394185, 23094148, 23433069]; SIN3A [PMID 8263139, 19394185, 19620290, 23433069]; SIRT1 [PMID 8263139, 19394185, 23433069, 24771768]; SIRT2 [PMID 8263139, 19394185, 23433069, 24771768]; SLC25A1 [PMID 8263139, 19394185, 23433069, 27156127]; SLC30A9 [PMID 8263139, 19394185, 23433069, 23665804, 29389661]; SLC39A9 [PMID 2667955, 6430271, 7589908, 8263139, 11466222, 19699292 and 3 more]; SMARCA2 [PMID 8263139, 18487222]; SMARCA4 [PMID 8263139, 18487222]; SMC4 [PMID 8263139, 19394185, 23433069, 27156127]; SMPDL3B [PMID 8263139, 19394185, 23433069, 27156127]; SMYD1 [PMID 8263139, 19394185, 23433069, 27156127]; SNRPF [PMID 8263139, 19394185, 23433069, 27156127]; SOCS3 [PMID 8263139, 16055089, 19394185, 23433069]; SORBS1 [PMID 8263139, 19394185, 23433069, 27156127]; SP1 [PMID 8263139, 16675542, 17088408, 19394185, 23433069, 23733894]; SPAG1 [PMID 8263139, 19394185, 23433069, 27156127]; SPATA13 [PMID 8263139, 17962382, 19394185, 23433069]; SPTB [PMID 8263139, 19394185, 23433069, 27156127]; SRA1 [PMID 8263139, 19394185, 23433069, 34499926]; SRC [PMID 8263139, 15466214, 19394185, 23433069, 31468104]; SRPRB [PMID 8263139, 19394185, 23433069, 27156127]; STUB1 [PMID 8263139, 16037132, 19394185, 23433069].
LHB changes the state of SULT1E1 [PMID 8263139, 19394185, 23433069, 23959441]; TFF1 [PMID 6430271, 8168101, 8263139, 14617632, 16972788, 17157789 and 15 more]; TFF2 [PMID 8263139, 19394185, 20696891, 23433069]; TGFB1 [PMID 8263139, 16403803, 16740971, 17154301, 19394185, 19617652 and 9 more]; TGFB1I1 [PMID 8263139, 19394185, 23433069, 29389661]; THEM6 [PMID 8263139, 19394185, 23433069, 27156127]; THRAP3 [PMID 8263139, 19394185, 23433069, 27156127]; THRB [PMID 8263139, 19439726, 22155568, 22872763, 23152920, 23433069 and 1 more]; TMEM121B [PMID 8263139, 17962382, 19394185, 20404318, 23433069]; TMEM205 [PMID 8263139, 19394185, 23433069, 27156127]; TMPRSS2 [PMID 8263139, 22258452]; TNF [PMID 2667955, 6430271, 7589908, 8263139, 11466222, 15866426 and 6 more]; TOMM70 [PMID 8263139, 19394185, 23433069, 27156127]; TP53 [PMID 8263139, 19394185, 22113133, 23433069]; TRAF6 [PMID 2667955, 6430271, 7589908, 8263139, 11466222, 19394185 and 4 more]; TRERF1 [PMID 8263139, 19394185, 23433069, 29389661]; TRIM2 [PMID 8263139, 19394185, 23433069, 27156127]; TRIM24 [PMID 8263139, 19394185, 23433069, 32088792]; TRIP4 [PMID 8263139, 19394185, 23433069, 32088792]; TRRAP [PMID 8263139, 19394185, 23433069, 23665804, 32088792]; TSC22D3 [PMID 8263139, 19394185, 23183181, 23433069]; TSFM [PMID 8263139, 19394185, 23433069, 27156127]; TSKU [PMID 8263139, 19394185, 22071320, 23433069]; TTF1 [PMID 8263139, 19394185, 19698761, 23433069]; TUBB2A [PMID 8263139, 19394185, 23433069, 27156127].
LHB changes the state of TXNRD1 [PMID 8263139, 19394185, 23433069, 23665804, 29389661, 32088792]; UBE2I [PMID 8263139, 15666801, 19394185, 23433069]; UBE3A [PMID 8263139, 19394185, 23433069, 23665804, 29389661]; VDR [PMID 8263139, 17088408, 19394185, 23433069]; VEGFA [PMID 8263139, 16740971, 16888808, 17154301, 17289903, 18252963 and 13 more]; VIM [PMID 8263139, 19394185, 23433069, 27156127]; WIPI1 [PMID 8263139, 19394185, 23433069, 29389661, 32088792]; WWC1 [PMID 8263139, 19394185, 23433069, 31614463]; XBP1 [PMID 8263139, 19394185, 20068169, 23433069, 25721606]; ZNHIT3 [PMID 8263139, 19394185, 23433069, 29389661, 32088792].
LHB controls expression of AREG; CYP19A1; EREG; NRG1.
LHB controls production of 17beta-estradiol [PMID 8263139, 19394185, 23433069]; 17beta-hydroxy-5alpha-androstan-3-one [PMID 8263139]; 3',5'-cyclic AMP [PMID 6430271, 23071612, 33638691]; androst-4-ene-3,17-dione [PMID 19439726, 22155568, 22872763, 23152920, 23433069]; progesterone [PMID 1944309, 2243100, 2770297, 12832414, 16740971, 17154301 and 10 more]; testosterone [PMID 2197970, 2667955, 6430271, 7589908, 8075637, 8263139 and 6 more].
LHB has its expression controlled by KISS1 [PMID 27900820]; NR5A1 [PMID 18461179]; SGK1 [PMID 18461179]; TGFB1 [PMID 30165855].
LHB has its state changed by ADIPOQ [PMID 909588, 3299987, 16614383, 17629525, 19081562]; AKR1C3 [PMID 909588, 2685008, 3299987, 15535423, 15572414, 16263811 and 7 more]; AKR7A2 [PMID 21910479, 33491125]; ALB [PMID 11961005, 33491125]; ALOX5 [PMID 10698703, 33491125]; ALPP [PMID 909588, 1495895, 2685008, 15535423, 15572414, 16318399]; AOC3 [PMID 16081681, 33491125]; APP [PMID 12192006, 24276282, 33491125]; AR [PMID 909588, 2685008, 15535423, 15572414, 16318399, 22107839]; ATP7A [PMID 29058724, 33491125]; BMP15 [PMID 909588, 3299987, 16614383, 17629525, 22366471]; BMP2 [PMID 909588, 3299987, 16614383, 17629525, 23313114]; CAT [PMID 7491977, 9825118, 11297530, 11641398, 18930813, 19231354 and 7 more]; CGA [PMID 909588, 2685008, 3299987, 15535423, 15572414, 16318399 and 6 more]; CGB3 [PMID 909588, 2544411, 2685008, 3299987, 7589908, 7655650 and 17 more]; CGB5 [PMID 909588, 2544411, 2685008, 3299987, 7589908, 7655650 and 17 more]; CGB8 [PMID 909588, 2544411, 2685008, 3299987, 7589908, 7655650 and 17 more]; COMT [PMID 909588, 3299987, 15288375, 16614383, 17629525]; CSF2 [PMID 33491125, 37871686]; CYP11B2 [PMID 909588, 2685008, 12783697, 15535423, 15572414, 16318399]; CYP17A1 [PMID 909588, 2685008, 15535423, 15572414, 16318399, 21427057 and 1 more]; CYP19A1 [PMID 909588, 2685008, 3299987, 9435150, 15535423, 15572414 and 12 more]; CYP1A1 [PMID 909588, 3299987, 16614383, 17629525, 25061110, 31374317 and 1 more]; CYP1A2 [PMID 25061110, 33491125]; CYP2A6 [PMID 12893845].
LHB has its state changed by CYP2C19 [PMID 909588, 3299987, 9714305, 16614383, 17629525]; CYP2C9 [PMID 25061110, 33491125]; CYP2D6 [PMID 25061110, 33491125]; CYP2E1 [PMID 25061110, 33491125]; CYP3A4 [PMID 25061110, 33491125]; CYP4A11 [PMID 25061110, 33491125]; DCXR [PMID 28595002, 33491125]; ESR1 [PMID 909588, 3299987, 16061840, 16614383, 17629525]; ESRRA [PMID 909588, 3299987, 16614383, 17629525, 20351196]; FGF8 [PMID 909588, 3299987, 16614383, 17629525]; FGF9 [PMID 909588, 3299987, 16614383, 17629525, 22798350]; FSHB [PMID 909588, 2685008, 3299987, 7655650, 8263139, 15535423 and 20 more]; GDF9 [PMID 909588, 3299987, 16614383, 17629525, 22366471]; GNRH1; GPX1 [PMID 8824885, 33491125]; HSD17B1 [PMID 909588, 3299987, 16054388, 16614383, 17629525, 18855374]; HSD17B12 [PMID 909588, 3299987, 16166196, 16614383, 17280614, 17629525 and 1 more]; HSD17B2 [PMID 909588, 3299987, 16054388, 16614383, 17629525]; HSD17B3 [PMID 909588, 2685008, 15535423, 15572414, 16318399, 17071532 and 1 more]; HSD17B4 [PMID 909588, 3299987, 16054388, 16614383, 17629525]; HSD17B7 [PMID 909588, 3299987, 16054388, 16614383, 17629525]; HSD3B1 [PMID 909588, 2685008, 15535423, 15572414, 16054388, 16318399]; HTN3 [PMID 18975018, 33491125]; IAPP [PMID 23793354, 33491125]; IFNG [PMID 24518246, 33491125].
LHB has its state changed by IGF1 [PMID 909588, 3299987, 16614383, 17629525, 17656051, 19081562 and 7 more]; IGF2 [PMID 909588, 3299987, 16614383, 17629525, 24055520]; IL13 [PMID 24518246, 33491125]; IL1B [PMID 10802230, 33491125]; INS [PMID 22031853, 33491125]; MTNR1B [PMID 909588, 2685008, 15535423, 15572414, 16318399, 20207350]; NAMPT [PMID 909588, 3299987, 16614383, 17629525, 23315983]; NQO1 [PMID 9343371, 15044633, 33491125]; POR [PMID 20561902, 21215309, 25061110, 27558805, 29058724, 33491125]; PRDX1 [PMID 33491125]; PRKCD [PMID 25523949, 33491125]; PRL [PMID 909588, 956353, 2685008, 2943108, 3299987, 3891423 and 8 more]; PRNP [PMID 17112476, 33491125]; SIRT6 [PMID 33491125, 36356655]; SLC45A4 [PMID 29058724, 33491125]; SNCA [PMID 33491125]; SOD1 [PMID 8824885, 33491125]; SOD2 [PMID 10464329, 11297530, 12538496, 16162655, 16910777, 18930813 and 5 more]; SULT1E1 [PMID 909588, 3299987, 16614383, 17629525]; TGFB1 [PMID 909588, 3299987, 16614383, 17629525, 18635743]; TNF [PMID 909588, 3299987, 7534305, 9374527, 10802230, 12723939 and 6 more]; VEGFA [PMID 31162603, 33491125].
LHB is affected by 17alpha-ethynylestradiol [PMID 10843175, 11907703, 16002536, 16291413, 17105841, 31212720]; 17beta-estradiol [PMID 909588, 3299987, 10709760, 10843175, 16522720, 16614383 and 5 more]; 2-hydroxyestrone [PMID 6401747]; DDT [PMID 33638691]; L-methionine [PMID 27900820]; LY294002 [PMID 23071612]; Licochalcone B [PMID 33647349]; N-[2-(4-bromocinnamylamino)ethyl]isoquinoline-5-sulfonamide [PMID 15967414]; Nicotine [PMID 12893845]; Resveratrol [PMID 23557933]; U0126 [PMID 23071612]; alcohol [PMID 8590623]; alprazolam [PMID 7883836]; aminoglutethimide [PMID 9208491]; atrazine [PMID 18461179, 22378314, 23358194, 31315571]; benzo[a]pyrene [PMID 27901495]; bisphenol A [PMID 21303948, 24786630, 26021997, 27296223, 28641706, 31212720]; bromocriptine [PMID 86031]; cetrorelix [PMID 10077358, 16914592, 17638707]; cisplatin [PMID 27392435]; clomiphene [PMID 3891423, 8590623]; cocaine [PMID 12893845]; crizotinib [PMID 22488744]; cyproterone acetate [PMID 11994349, 16002536]; desogestrel [PMID 17105841].
LHB is affected by dienogest [PMID 11994349]; flutamide [PMID 11228061]; ganirelix [PMID 17579202, 21273126]; hydrogen peroxide [PMID 33491125]; lead(0) [PMID 21669282]; letrozole [PMID 15123030, 16046582, 28619389, 33491863, 37030623]; leuprolide [PMID 10221860]; levonorgestrel [PMID 16291413, 20599585]; metoclopramide [PMID 2880862]; naloxone [PMID 1794335, 2745936, 2880862, 7629406]; naltrexone [PMID 6323369, 7745028]; nimesulide [PMID 16888076]; norethisterone acetate [PMID 20599585]; simvastatin [PMID 17105841]; tamoxifen [PMID 3280599, 3299987, 9208491]; testosterone [PMID 909588, 2685008, 15535423, 15572414, 16318399]; valproic acid [PMID 29154799].